Kinetic measurements of one enzymatic reaction
Pseudomonas putida: benzoylformate decarboxylase (EC 4.1.1.7), mdlC (P20906). Source: Exchanging the substrate specificities of pyruvate decarboxylase from Zymomonas mobilis and benzoylformate decarboxylase from Pseudomonas putida (PMID 15930043).
  forward direction
  forward direction; rate law Michaelis-Menten; recombinant; pH 6, 30 °C; kcat 11 s^-1, kcat/Km(2-Keto-4-methylpentanoic acid) 1100 M^-1 s^-1, Km(2-Keto-4-methylpentanoic acid) 0.0096 M, concentration(2-Keto-4-methylpentanoic acid) 3e-05 to 0.03 M

Reaction: 2-Keto-4-methylpentanoic acid <-> CO2 + 3-Methylbutanal (SABIO-RK)